ALDOB (Homo sapiens): relations recorded in PathBank
The pairs below are inferred automatically from reactions and complexes. Any citations are for those, not for the pair itself.

ALDOB catalyses a step that follows the step catalysed by GPD1 [PMID 2996495, 6284103, 6298387, 6765112, 7772607, 11385633 and 1 more]; PFKM [PMID 340460, 2115809, 2469152, 2923620, 2960695, 2996495 and 20 more].
ALDOB catalyses a step that precedes the step catalysed by GPD1 [PMID 805723, 2469152, 2649152, 2996495, 3355497, 3943520 and 16 more].